PCA suppresses cell-cycle progression, DNA replication, and DNA-repair pathways in P
Multi-Omics Analyses Reveal the Antifungal Mechanism of Phenazine-1-Carboxylic Acid Against Pseudogymnoascus destructans. Zihao Huang, et al. J Fungi (Basel). 2026 Jan;12(1). PMC12843306, F6

PCA suppresses cell-cycle progression, DNA replication, and DNA-repair pathways in P. destructans. Italicized labels indicate genes and metabolites. Rectangles represent genes, while circles denote metabolites

Automatic matches of the figure's words to Homo sapiens gene names (unchecked): CDC20, RFC4, MCM3, MCM2, MCM6, SMC2, MSH2, MSH3, MSH6, MRE11, RAD50, DPH2, POLD4, MCM4, CDC45, UNG
